Curated chemical-gene interactions, Comparative Toxicogenomics Database
Organism: Rattus norvegicus

The compound results in decreased expression of protein:
- Fcer1g (PMID 1834581)

The compound results in increased expression of protein:
- Il1b (PMID 15265675)

Interactions in context:
- the compound inhibits the reaction [Capsaicin results in increased expression of IL6 protein] (PMID 15265675)
- the compound inhibits the reaction [Capsaicin results in increased expression of NGF protein] (PMID 15265675)
- the compound inhibits the reaction [Capsaicin results in increased expression of TNF protein] (PMID 15265675)

Effects on cell and tissue processes:
- the compound inhibits the reaction [p-Methoxy-N-methylphenethylamine affects cellular calcium ion homeostasis], in Peritoneal Cavity, Mast Cells (PMID 27553716)
- the compound inhibits the reaction [p-Methoxy-N-methylphenethylamine results in increased histamine secretion by mast cell], in Peritoneal Cavity, Mast Cells (PMID 27553716)
- the compound inhibits the reaction [Antigens results in increased histamine secretion mediated by immunoglobulin], in Peritoneal Cavity (PMID 2434109)
- the compound inhibits the reaction [potassium superoxide results in increased histamine secretion mediated by immunoglobulin], in Peritoneum, Mast Cells (PMID 10969723)
- the compound results in decreased histamine secretion mediated by immunoglobulin, in Mast Cells (PMID 7539727)
- the compound results in increased histamine secretion mediated by immunoglobulin, in Mast Cells (PMID 2452008)
- the compound results in decreased leukocyte degranulation, in Intestine, Small, Mast Cells (PMID 14518223)
- the compound inhibits the reaction [p-Methoxy-N-methylphenethylamine results in increased mast cell degranulation], in Peritoneal Cavity, Mast Cells (PMID 27553716)
- the compound inhibits the reaction [Methionine results in increased response to oxidative stress], in Heart (PMID 18520950)

Compound: Ketotifen (MeSH D007665)
